Organism: Photobacterium profundum (strain SS9)

Member: 8-amino-7-oxononanoate synthase, gene bioF (PBPRA2328), UniProt Q6LPR3, EC 2.3.1.47
  6-carboxyhexanoyl-[ACP] + L-alanine + H(+) = (8S)-8-amino-7-oxononanoate + holo-[ACP] + CO2 [RHEA:42288]
  Cofactors: pyridoxal 5'-phosphate
  Evidence for the pathway: by sequence model
Member: Pimeloyl-[acyl-carrier protein] methyl ester esterase, gene bioH (PBPRA0179), UniProt Q6LVQ7, EC 3.1.1.85
  6-carboxyhexanoyl-[ACP] methyl ester + H2O = 6-carboxyhexanoyl-[ACP] + methanol + H(+) [RHEA:42700]
  Location: Cytoplasm
  Evidence for the pathway: by sequence model

Sub-pathway: biotin from 7,8-diaminononanoate
Step 1 of 2: ATP-dependent dethiobiotin synthetase BioD, gene bioD (PBPRA2326), UniProt Q6LPR5, EC 6.3.3.3
  (7R,8S)-7,8-diammoniononanoate + CO2 + ATP = (4R,5S)-dethiobiotin + ADP + phosphate + 3 H(+) [RHEA:15805]
  Cofactors: Mg(2+)
  Location: Cytoplasm
  Evidence for the pathway: by sequence model
Step 2 of 2: Biotin synthase, gene bioB (PBPRA2329), UniProt Q6LPR2, EC 2.8.1.6
  (4R,5S)-dethiobiotin + (sulfur carrier)-SH + 2 reduced [2Fe-2S]-[ferredoxin] + 2 S-adenosyl-L-methionine = (sulfur carrier)-H + biotin + 2 5'-deoxyadenosine + 2 L-methionine + 2 oxidized [2Fe-2S]-[ferredoxin] [RHEA:22060]
  Cofactors: [4Fe-4S] cluster, [2Fe-2S] cluster
  Evidence for the pathway: by sequence model

Pathway: biotin biosynthesis (cofactor biosynthesis) in Photobacterium profundum (strain SS9).
